Organism: Ectopseudomonas mendocina (strain ymp) (Pseudomonas mendocina)

Sub-pathway: menaquinol from 1,4-dihydroxy-2-naphthoate
Step 2 of 2: Ubiquinone/menaquinone biosynthesis C-methyltransferase UbiE, gene ubiE (Pmen_0523), UniProt A4XPM7, EC 2.1.1.163, 2.1.1.201
  a 2-demethylmenaquinol + S-adenosyl-L-methionine = a menaquinol + S-adenosyl-L-homocysteine + H(+) [RHEA:42640]
  a 2-methoxy-6-(all-trans-polyprenyl)benzene-1,4-diol + S-adenosyl-L-methionine = a 5-methoxy-2-methyl-3-(all-trans-polyprenyl)benzene-1,4-diol + S-adenosyl-L-homocysteine + H(+) [RHEA:28286]
  Function: Methyltransferase required for the conversion of demethylmenaquinol (DMKH2) to menaquinol (MKH2) and the conversion of 2-polyprenyl-6-methoxy-1,4-benzoquinol (DDMQH2) to 2-polyprenyl-3-methyl-6-methoxy-1,4-benzoquinol (DMQH2).
  Evidence for the pathway: by sequence model

Pathway: menaquinone biosynthesis (quinol/quinone metabolism) in Ectopseudomonas mendocina (strain ymp) (Pseudomonas mendocina).
